# The Bacterial Microcompartment Shell/Pore-forming Protein-3 (BMC-SP3) Family (TC 1.S.3)

Transporter Classification Database family. Class 1: Channels/Pores; subclass 1.S: .

The Bacterial Microcompartment Shell/Pore-forming Protein-3 (BMC-SP3) Family Cyanobacterial CO2 fixation is promoted by encapsulating and co-localizing the CO2-fixing enzymes within a protein shell, the carboxysome. A key feature of the carboxysome is its ability to control selectively the flux of metabolites in and out of the shell. The β-carboxysome shell protein CcmP forms a double layer of pseudohexamers with a relatively large central pore (~13 Å diameter), which may allow passage of larger metabolites such as the substrate for CO2 fixation, ribulose 1,5-bisphosphate, through the shell. Larsson et al. 2017 described two crystal structures, at 1.45 Å and 1.65 Å resolution, of CcmP from Synechococcus elongatus PCC7942 (SeCcmP). The central pore of CcmP is open or closed at its ends, depending on the conformation of two conserved residues, Glu69 and Arg70. The presence of glycerol resulted in a pore that is open at one end and closed at the opposite end. When glycerol was omitted, both ends of the barrel became closed. A binding pocket at the interior of the barrel features residual density with distinct differences in size and shape depending on the conformation, open or closed, of the central pore of SeCcmP, suggestive of a metabolite-driven mechanism for the gating of the pore (Larsson et al. 2017).